Dioxin degradation (pathway)

ModelSEED model template for human. Each reaction is followed by the functional roles that bring it into a model.

NADH + O2 + H+ + 4-Chlorobiphenyl <=> NAD + cis-2,3-Dihydro-2,3-dihydroxy-4'-chlorobiphenyl (rxn03573; conditional)
  requires: biphenyl 2,3-dioxygenase (EC 1.14.12.18)
NAD + cis-2,3-Dihydro-2,3-dihydroxy-4'-chlorobiphenyl <=> NADH + H+ + 2,3-Dihydroxy-4'-chlorobiphenyl (rxn03556; conditional)
  requires: cis-2,3-dihydrobiphenyl-2,3-diol dehydrogenase (EC 1.3.1.56)
O2 + 2,3-Dihydroxy-4'-chlorobiphenyl <=> H+ + 2-Hydroxy-6-oxo-6-(4'-chlorophenyl)-hexa-2,4-dienoate (rxn03559; conditional)
  requires: biphenyl-2,3-diol 1,2-dioxygenase (EC 1.13.11.39)
H2O + 2-Hydroxy-6-oxo-6-(4'-chlorophenyl)-hexa-2,4-dienoate <=> H+ + Oxopent-4-enoate + 4-Chlorobenzoate (rxn03660; conditional)
NADPH + O2 + H+ + 4-Chlorobiphenyl <=> NADP + cis-2,3-Dihydro-2,3-dihydroxy-4'-chlorobiphenyl (rxn03574; conditional)
  requires: biphenyl 2,3-dioxygenase (EC 1.14.12.18)
NADH + O2 + H+ + Biphenyl <=> NAD + cis-2,3-Dihydro-2,3-dihydroxybiphenyl (rxn03575; conditional)
  requires: biphenyl 2,3-dioxygenase (EC 1.14.12.18)
NAD + cis-2,3-Dihydro-2,3-dihydroxybiphenyl <=> NADH + H+ + 3-Phenylcatechol (rxn03554; conditional)
  requires: cis-2,3-dihydrobiphenyl-2,3-diol dehydrogenase (EC 1.3.1.56)
O2 + 3-Phenylcatechol <=> H+ + 2,6-Dioxo-6-phenylhexa-3-enoate (rxn02478; conditional)
  requires: biphenyl-2,3-diol 1,2-dioxygenase (EC 1.13.11.39)
H2O + 2,6-Dioxo-6-phenylhexa-3-enoate <=> H+ + Benzoate + Oxopent-4-enoate (rxn01898; conditional)
NADPH + O2 + H+ + Biphenyl <=> NADP + cis-2,3-Dihydro-2,3-dihydroxybiphenyl (rxn03576; conditional)
  requires: biphenyl 2,3-dioxygenase (EC 1.14.12.18)
NADH + O2 + H+ + Carbazole <=> NAD + 2'-Aminobiphenyl-2,3-diol (rxn03714; conditional)
O2 + 2'-Aminobiphenyl-2,3-diol <=> H+ + 2-Hydroxy-6-oxo-(2'-aminophenyl)-hexa-2,4-dienoate (rxn03715; gapfilling)
H2O + 2-Hydroxy-6-oxo-(2'-aminophenyl)-hexa-2,4-dienoate <=> H+ + Anthranilate + Oxopent-4-enoate (rxn03666; conditional)
NADH + O2 + H+ + Dibenzofuran <=> NAD + 2,2',3-Trihydroxybiphenyl (rxn03734; conditional)
O2 + 2,2',3-Trihydroxybiphenyl <=> H+ + 2-Hydroxy-6-oxo-6-(2-hydroxyphenyl)-hexa-2,4-dienoate (rxn03711; gapfilling)
H2O + 2-Hydroxy-6-oxo-6-(2-hydroxyphenyl)-hexa-2,4-dienoate <=> H+ + Oxopent-4-enoate + SALC (rxn03661; conditional)
NADH + O2 + H+ + Dibenzo-p-dioxin <=> NAD + 2,2',3-Trihydroxydiphenylether (rxn03739; conditional)
O2 + 2,2',3-Trihydroxydiphenylether <=> H+ + 2-Hydroxy-6-oxo-6-(2-hydroxyphenoxy)-hexa-2,4-dienoate (rxn03713; gapfilling)
H2O + 2-Hydroxy-6-oxo-6-(2-hydroxyphenoxy)-hexa-2,4-dienoate <=> H+ + Catechol + 2-Hydroxymuconate (rxn03662; conditional)
NADPH + O2 + H+ + Carbazole => NADP + 2'-Aminobiphenyl-2,3-diol (rxn16354; gapfilling)